Curated chemical-gene interactions, Comparative Toxicogenomics Database
Organism: Bos taurus

The compound results in decreased activity of protein:
- TH (PMID 17028848)

Compound: Capsaicin (MeSH D002211)
